MNXR116887: reaction in the MetaNetX namespace

Reaction: S-adenosyl-L-homocysteine (MNXM1102167) + H(+) (MNXM1) + 2-[(3S)-3-carboxy-3-(dimethylamino)propyl]-L-histidine residue (MNXM728668) = S-adenosyl-L-methionine (MNXM1363767) + 2-[(3S)-3-carboxy-3-(methylamino)propyl]-L-histidine residue (MNXM728670)
Mass and charge balanced.
Compounds:
- S-adenosyl-L-homocysteine (MNXM1102167; chebi:57856), C14H20N6O5S, charge 0, SMILES NC1=NC=NC2=C1N=CN2[C@@H]1O[C@H](CSCC[C@H]([NH3+])C(=O)[O-])[C@@H](O)[C@H]1O
- H(+) (MNXM1; mnx:PROTON), H, charge 1, SMILES [H+]
- 2-[(3S)-3-carboxy-3-(dimethylamino)propyl]-L-histidine residue (MNXM728668; chebi:82695), C12H18N4O3*2, charge 0, SMILES [*]N[C@@H](CC1=CNC(CC[C@@H](C(=O)[O-])[NH+](C)C)=N1)C([*])=O
- S-adenosyl-L-methionine (MNXM1363767; chebi:59789), C15H23N6O5S, charge 1, SMILES C[S+](CC[C@H]([NH3+])C(=O)[O-])C[C@H]1O[C@@H](N2C=NC3=C2N=CN=C3N)[C@H](O)[C@@H]1O
- 2-[(3S)-3-carboxy-3-(methylamino)propyl]-L-histidine residue (MNXM728670; chebi:82693), C11H16N4O3*2, charge 0, SMILES [*]N[C@@H](CC1=CNC(CC[C@H]([NH2+]C)C(=O)[O-])=N1)C([*])=O

The same reaction in each source database:
- MetaCyc RXN-11374: S-adenosyl-L-methionine + a 2-[(3S)-3-carboxy-3-(methylammonio)propyl]-L-histidine-[translation elongation factor 2] => a 2-[(3S)-3-carboxy-3-(dimethylammonio)propyl]-L-histidine-[translation elongation factor 2] + S-adenosyl-L-homocysteine + H+
